Aprepitant
Homo sapiens, Comparative Toxicogenomics Database, MeSH D000077608

Aprepitant results in increased expression of mRNA:
- BAD, BAX (PMID 30145367)

Aprepitant results in decreased expression of mRNA:
- BIRC2, BIRC3 (PMID 30145367)

Aprepitant results in increased activity of protein:
- CASP3 (PMID 30145367)

Aprepitant results in decreased phosphorylation of protein:
- NFKBIA (PMID 30145367)

Interactions in context:
- Arsenic Trioxide promotes the reaction [Aprepitant results in increased expression of BAD mRNA] (PMID 30145367)
- Arsenic Trioxide promotes the reaction [Aprepitant results in increased expression of BAX mRNA] (PMID 30145367)
- [Arsenic Trioxide co-treated with Aprepitant] results in decreased expression of BCL2 mRNA (PMID 30145367)
- [Arsenic Trioxide co-treated with Aprepitant] results in increased expression of BID mRNA (PMID 30145367)
- Arsenic Trioxide promotes the reaction [Aprepitant results in decreased expression of BIRC2 mRNA] (PMID 30145367)
- Arsenic Trioxide promotes the reaction [Aprepitant results in decreased expression of BIRC3 mRNA] (PMID 30145367)
- [Arsenic Trioxide co-treated with Aprepitant] results in decreased expression of BIRC5 mRNA (PMID 30145367)
- Aprepitant promotes the reaction [Arsenic Trioxide results in increased activity of CASP3 protein] (PMID 30145367)
- Arsenic Trioxide promotes the reaction [Aprepitant results in increased activity of CASP3 protein] (PMID 30145367)
- [Arsenic Trioxide co-treated with Aprepitant] results in increased expression of CDKN1A mRNA (PMID 30145367)
- [Arsenic Trioxide co-treated with Aprepitant] results in decreased expression of MCL1 mRNA (PMID 30145367)
- [Arsenic Trioxide co-treated with Aprepitant] results in decreased expression of MYC mRNA (PMID 30145367)
- Arsenic Trioxide promotes the reaction [Aprepitant results in decreased phosphorylation of NFKBIA protein] (PMID 30145367)
- Aprepitant binds to and results in decreased activity of PGR protein (PMID 25752796)
- Aprepitant binds to and results in decreased activity of TACR1 protein (PMID 20623144, 20718754)
- Aprepitant binds to and results in decreased activity of THRA protein (PMID 25752796)
- [Arsenic Trioxide co-treated with Aprepitant] results in increased expression of TP73 mRNA (PMID 30145367)
- [Arsenic Trioxide co-treated with Aprepitant] results in decreased expression of XIAP mRNA (PMID 30145367)

Effects on cell and tissue processes:
- Aprepitant promotes the reaction [Arsenic Trioxide results in increased apoptotic process], in B-Lymphocytes, Cell Line, Tumor (PMID 30145367)
- Aprepitant results in increased apoptotic process, in B-Lymphocytes, Cell Line, Tumor (PMID 30145367)
- Arsenic Trioxide promotes the reaction [Aprepitant results in increased apoptotic process], in B-Lymphocytes, Cell Line, Tumor (PMID 30145367)
- Aprepitant results in increased cell death, in K562 Cells (PMID 27099147)
- Aprepitant results in increased cell death, in Blood, Cell Line, Tumor (PMID 27099147)
- Aprepitant promotes the reaction [Arsenic Trioxide results in decreased cell growth], in B-Lymphocytes, Cell Line, Tumor (PMID 30145367)
- Aprepitant results in decreased cell growth, in B-Lymphocytes, Cell Line, Tumor (PMID 30145367)
- [ixazomib results in increased susceptibility to Aprepitant] which results in decreased cell growth, in Precursor Cells, B-Lymphoid, Cell Line, Tumor (PMID 30145367)
- Aprepitant promotes the reaction [Arsenic Trioxide results in decreased cell population proliferation], in B-Lymphocytes, Cell Line, Tumor (PMID 30145367)
- Aprepitant results in decreased cell population proliferation, in B-Lymphocytes, Cell Line, Tumor (PMID 30145367)
- Arsenic Trioxide promotes the reaction [Aprepitant results in decreased cell population proliferation], in B-Lymphocytes, Cell Line, Tumor (PMID 30145367)
- [ixazomib results in increased susceptibility to Aprepitant] which results in decreased cell population proliferation, in Precursor Cells, B-Lymphoid, Cell Line, Tumor (PMID 30145367)
- Aprepitant promotes the reaction [Arsenic Trioxide results in increased negative regulation of mitotic cell cycle], in B-Lymphocytes, Cell Line, Tumor (PMID 30145367)
- Aprepitant results in increased negative regulation of mitotic cell cycle, in B-Lymphocytes, Cell Line, Tumor (PMID 30145367)
- Arsenic Trioxide promotes the reaction [Aprepitant results in increased negative regulation of mitotic cell cycle], in B-Lymphocytes, Cell Line, Tumor (PMID 30145367)
